Regulog: MalR2 - Bacillales
Species: Bacillales
Database: RegPrecise 3
Biological process: Maltose utilization; Maltodextrin utilization
Effector: Maltose
Regulator family: LacI
Regulator type: Transcription factor
Regulation mode: repressor
Genomes: Bacillus clausii KSM-K16 (6 genes); Oceanobacillus iheyensis HTE831 (2 genes); Bacillus cereus ATCC 14579 (2 genes); Geobacillus kaustophilus HTA426 (7 genes); Bacillus halodurans C-125 (7 genes); Paenibacillus sp. JDR-2 (1 genes); Anoxybacillus flavithermus WK1 (8 genes)
Most common sites: TTGTGCAAACGATTTCACCA, TGGTGAAATCGTTTGCACAA, TTGTGCAAACGTTTGCTTAA, TTGCGCAACCGGTTGCACAT, TTACGCAAGCGCTTTCACAA, TTGTGAAAGCGCTTGCGTAA

Regulated gene orthologs, most conserved first:
- nplT (Neopullulanase (EC 3.2.1.135)): 6 of 7 genomes (ABC4031, OB2561, BC4014, GK0703, BH2927, Aflv_2192)
- malE (Maltose/maltodextrin ABC transporter, substrate-binding protein): 5 of 7 genomes (ABC4030, OB2560, GK0704, BH2926, Aflv_2191)
- malF (Maltose/maltodextrin ABC transporter, permease protein 1): 4 of 7 genomes (ABC4029, GK0705, BH2925, Aflv_2190)
- malG (Maltose/maltodextrin ABC transporter, permease protein 2): 4 of 7 genomes (ABC4028, GK0706, BH2924, Aflv_2189)
- malR2 (Maltose utilization transcriptional regulator MalR2, LacI family): 4 of 7 genomes (ABC4027, GK0708, BH2923, Aflv_2186)
- amyA (Maltodextrin glucosidase (EC 3.2.1.20)): 3 of 7 genomes (GK3180, Pjdr2_5200, Aflv_2609)
- BH0413 (Predicted alpha-amylase precusrsor): 2 of 7 genomes (ABC1611, BH0413)
- nplT2 (Neopullulanase (EC 3.2.1.135)): 2 of 7 genomes (GK0707, Aflv_2188)
- BH2903 (Oligo-1,6-glucosidase (EC 3.2.1.10)): 1 of 7 genomes (BH2903)
